Complex: MGAT5-SLC352A(splice variant 2) complex
Species: Homo sapiens
Database: CORUM
Description: One of the subunits in this complex is a splice variant 2of SLC35A2 protein.
Synonyms: MGAT5-UGT1 complex
Functions: Golgi membrane; UDP-N-acetylglucosamine transmembrane transport
Cell line: HEK293T cells
Purification: fluorescence polarization spectroscopy; fluorescent resonance energy transfer
Reference: PMID 25944901

Subunits (2):
- MGAT5 (alpha-1,6-mannosylglycoprotein 6-beta-N-acetylglucosaminyltransferase): Alpha-1,6-mannosylglycoprotein 6-beta-N-acetylglucosaminyltransferase A
- SLC35A2 (solute carrier family 35 member A2): UDP-galactose translocator
